Pathway: coenzyme A biosynthesis
Organism: Chlamydia abortus (strain DSM 27085 / S26/3) (Chlamydophila abortus)

Class: Cofactor biosynthesis

Sub-pathway: CoA from (R)-pantothenate
Step 5 of 5: Dephospho-CoA kinase, gene coaE (CAB128), UniProt Q5L6Y4, EC 2.7.1.24
  3'-dephospho-CoA + ATP = ADP + CoA + H(+) [RHEA:18245]
  Location: Cytoplasm
  Function: Catalyzes the phosphorylation of the 3'-hydroxyl group of dephosphocoenzyme A to form coenzyme A.
  Evidence for the pathway: by sequence model
